Possible Homo sapiens genes, matched automatically to the figure's text: GLA, LOX, TES

Caption: Pathways of synthesis of oxylipins from Eicosapentaenoic acid (EPA) and ARA PUFAs. ω-3 polyunsaturated fatty acids (PUFAs) include α-linolenic acid (ALA), Eicosapentaenoic acid (EPA), and Docosahexaenoic acid (DHA); the metabolism of EPA by Cyclooxygenase (COX) leads to the formation of 3-series prostaglandins (PGs) and 3-series Thromboxanes (TXs); the Lipoxygenase (LOX) pathway generates 5-series Leukotrienes (LTs); and the cytochrome P450 (CYP2) epoxygenases leads to the formation of Epoxyeicosatetraenoic acids (EpETEs). EpETEs are further metabolized by soluble epoxide hydrolase (sEH) to form the fatty acid diols termed Dihydroxy eicosatetraenoic acids (DiHETEs); CYP4 generates hydroxyeicosapentaenoic acids (HEPEs). In contrast, ω-6 PUFAs include linoleic acid (LA), γ-linolenic acid (GLA), and araquidonic acid (ARA). The metabolism of ARA through the COX pathway generates 2-series prostaglandins (PGs) and thromboxanes (TXs), while through the LOX pathway it generates the 4-series leukotrienes; ω-hydroxylase results in the formation of hydroxyeicosatetraenoic acids (HETEs); the activity of the epoxygenase leads to epoxy-eicosatrienoic acids (EETs), which can be converted to dihydroxy eicosatetraenoic acids (DiHETs) by the enzyme epoxy-hydroxylase (sEH).
Paper: Importance of the Role of ω-3 and ω-6 Polyunsaturated Fatty Acids in the Progression of Brain Cancer. Mayra Montecillo-Aguado, et al. Brain Sci. 2020 Jun;10(6):381. PMC7349634, F1
Pathway figure: Pathways of synthesis of oxylipins from Eicosapentaenoic acid (EPA) and ARA PUFAs
